Transcription factor: KLF14 (KLF transcription factor 14)
Species: Homo sapiens
Database: TRRUST v2
Content: regulatory links found by sentence-based text mining and checked by hand

Repressed targets (1):
- TGFBR2 (transforming growth factor beta receptor 2): PMID 19088080
